# Putative uncharacterized protein YdfE (ydfE, UniProt Q47138)

Organism: Escherichia coli K-12

## Reactions it takes part in
ydfE pseudo => Putative uncharacterized protein YdfE